herbimycin
Sus scrofa, Comparative Toxicogenomics Database, MeSH C020754

Effects on cell and tissue processes:
- herbimycin inhibits the reaction [Asbestos, Serpentine affects regulation of cell shape], in Aorta, Endothelial Cells, Cells, Cultured (PMID 9400712)
